RHEA:25597: 2-succinyl-6-hydroxy-2,4-cyclohexadiene-1-carboxylate synthase

Enzyme classification: EC 4.2.99.20, 2-succinyl-6-hydroxy-2,4-cyclohexadiene-1-carboxylate synthase
Equation: 5-enolpyruvoyl-6-hydroxy-2-succinyl-cyclohex-3-ene-1-carboxylate = (1R,6R)-6-hydroxy-2-succinyl-cyclohexa-2,4-diene-1-carboxylate + pyruvate
Left side:
- 5-enolpyruvoyl-6-hydroxy-2-succinyl-cyclohex-3-ene-1-carboxylate [(1R,2S,5S,6S)-2-(3-carboxylatopropanoyl)-5-[(1-carboxylatovinyl)oxy]-6-hydroxycyclohex-3-ene-1-carboxylate]: CHEBI:58818; formula C14H13O9, charge -3; SMILES C=C(O[C@H]1C=C[C@H](C(=O)CCC(=O)[O-])[C@@H](C(=O)[O-])[C@@H]1O)C(=O)[O-]
Right side:
- (1R,6R)-6-hydroxy-2-succinyl-cyclohexa-2,4-diene-1-carboxylate [(1R,6R)-2-(3-carboxylatopropanoyl)-6-hydroxycyclohexa-2,4-diene-1-carboxylate]: CHEBI:58689; formula C11H10O6, charge -2; SMILES O=C([O-])CCC(=O)C1=CC=C[C@@H](O)[C@@H]1C(=O)[O-]
- pyruvate: CHEBI:15361; formula C3H3O3, charge -1; SMILES CC(=O)C(=O)[O-]
Reaction SMILES (left to right): C=C(O[C@H]1C=C[C@H](C(=O)CCC(=O)[O-])[C@@H](C(=O)[O-])[C@@H]1O)C(=O)[O-]>>O=C([O-])CCC(=O)C1=CC=C[C@@H](O)[C@@H]1C(=O)[O-].CC(=O)C(=O)[O-]
Status: approved, chemically balanced.
Gene Ontology function: GO:0070205 2-succinyl-6-hydroxy-2,4-cyclohexadiene-1-carboxylate synthase activity
Cross-references: EcoCyc RXN-9310; MetaCyc RXN-9310; KEGG R08166

Enzymes curated in Swiss-Prot (64 proteins, 64 organisms):
- Escherichia coli (strain K12): menH, 2-succinyl-6-hydroxy-2,4-cyclohexadiene-1-carboxylate synthase (P37355; experimental; PMID:18284213)
- Arabidopsis thaliana (Mouse-ear cress): PHYLLO, Protein PHYLLO, chloroplastic (Q15KI9)
- Bacillus subtilis (strain 168): menH, Putative 2-succinyl-6-hydroxy-2,4-cyclohexadiene-1-carboxylate synthase (P23974; by sequence model)
- Citrobacter koseri (strain ATCC BAA-895 / CDC 4225-83 / SGSC4696): menH, 2-succinyl-6-hydroxy-2,4-cyclohexadiene-1-carboxylate synthase (A8ADX0; by sequence model)
- Cronobacter sakazakii (strain ATCC BAA-894) (Enterobacter sakazakii): menH, 2-succinyl-6-hydroxy-2,4-cyclohexadiene-1-carboxylate synthase (A7MHU5; by sequence model)
- Enterobacter sp. (strain 638): menH, 2-succinyl-6-hydroxy-2,4-cyclohexadiene-1-carboxylate synthase (A4WCP8; by sequence model)
- Escherichia coli (strain 55989 / EAEC): menH, 2-succinyl-6-hydroxy-2,4-cyclohexadiene-1-carboxylate synthase (B7LAS9; by sequence model)
- Escherichia coli (strain ATCC 8739 / DSM 1576 / NBRC 3972 / NCIMB 8545 / WDCM 00012 / Crooks): menH, 2-succinyl-6-hydroxy-2,4-cyclohexadiene-1-carboxylate synthase (B1IXS3; by sequence model)
- Escherichia coli (strain K12 / DH10B): menH, 2-succinyl-6-hydroxy-2,4-cyclohexadiene-1-carboxylate synthase (B1X8X7; by sequence model)
- Escherichia coli (strain K12 / MC4100 / BW2952): menH, 2-succinyl-6-hydroxy-2,4-cyclohexadiene-1-carboxylate synthase (C4ZUA6; by sequence model)
- Escherichia coli (strain SE11): menH, 2-succinyl-6-hydroxy-2,4-cyclohexadiene-1-carboxylate synthase (B6I7K7; by sequence model)
- Escherichia coli (strain SMS-3-5 / SECEC): menH, 2-succinyl-6-hydroxy-2,4-cyclohexadiene-1-carboxylate synthase (B1LLL8; by sequence model)
- Escherichia coli (strain UTI89 / UPEC): menH, 2-succinyl-6-hydroxy-2,4-cyclohexadiene-1-carboxylate synthase (Q1R9F0; by sequence model)
- Escherichia coli O127:H6 (strain E2348/69 / EPEC): menH, 2-succinyl-6-hydroxy-2,4-cyclohexadiene-1-carboxylate synthase (B7UFS6; by sequence model)
- Escherichia coli O139:H28 (strain E24377A / ETEC): menH, 2-succinyl-6-hydroxy-2,4-cyclohexadiene-1-carboxylate synthase (A7ZP82; by sequence model)
- Escherichia coli O157:H7: menH, 2-succinyl-6-hydroxy-2,4-cyclohexadiene-1-carboxylate synthase (Q8XDX9; by sequence model)
- Escherichia coli O157:H7 (strain EC4115 / EHEC): menH, 2-succinyl-6-hydroxy-2,4-cyclohexadiene-1-carboxylate synthase (B5YXQ7; by sequence model)
- Escherichia coli O17:K52:H18 (strain UMN026 / ExPEC): menH, 2-succinyl-6-hydroxy-2,4-cyclohexadiene-1-carboxylate synthase (B7N5M9; by sequence model)
- Escherichia coli O1:K1 / APEC: menH, 2-succinyl-6-hydroxy-2,4-cyclohexadiene-1-carboxylate synthase (A1ADB5; by sequence model)
- Escherichia coli O45:K1 (strain S88 / ExPEC): menH, 2-succinyl-6-hydroxy-2,4-cyclohexadiene-1-carboxylate synthase (B7MG31; by sequence model)
- Escherichia coli O6:H1 (strain CFT073 / ATCC 700928 / UPEC): menH, 2-succinyl-6-hydroxy-2,4-cyclohexadiene-1-carboxylate synthase (Q8FFL2; by sequence model)
- Escherichia coli O6:K15:H31 (strain 536 / UPEC): menH, 2-succinyl-6-hydroxy-2,4-cyclohexadiene-1-carboxylate synthase (Q0TFH8; by sequence model)
- Escherichia coli O7:K1 (strain IAI39 / ExPEC): menH, 2-succinyl-6-hydroxy-2,4-cyclohexadiene-1-carboxylate synthase (B7NNU3; by sequence model)
- Escherichia coli O8 (strain IAI1): menH, 2-succinyl-6-hydroxy-2,4-cyclohexadiene-1-carboxylate synthase (B7M5U6; by sequence model)
- Escherichia coli O81 (strain ED1a): menH, 2-succinyl-6-hydroxy-2,4-cyclohexadiene-1-carboxylate synthase (B7MXU6; by sequence model)
- Escherichia coli O9:H4 (strain HS): menH, 2-succinyl-6-hydroxy-2,4-cyclohexadiene-1-carboxylate synthase (A8A2D1; by sequence model)
- Escherichia fergusonii (strain ATCC 35469 / DSM 13698 / CCUG 18766 / IAM 14443 / JCM 21226 / LMG 7866 / NBRC 102419 / NCTC 12128 / CDC 0568-73): menH, 2-succinyl-6-hydroxy-2,4-cyclohexadiene-1-carboxylate synthase (B7LM67; by sequence model)
- Haemophilus influenzae (strain ATCC 51907 / DSM 11121 / KW20 / Rd): menH, Putative 2-succinyl-6-hydroxy-2,4-cyclohexadiene-1-carboxylate synthase (P44611; by sequence model)
- Klebsiella pneumoniae subsp. pneumoniae (strain ATCC 700721 / MGH 78578): menH, 2-succinyl-6-hydroxy-2,4-cyclohexadiene-1-carboxylate synthase (A6TBV7; by sequence model)
- Klebsiella variicola (strain 342) (Klebsiella pneumoniae): menH, 2-succinyl-6-hydroxy-2,4-cyclohexadiene-1-carboxylate synthase (B5XNX1; by sequence model)
- Pectobacterium atrosepticum (strain SCRI 1043 / ATCC BAA-672) (Erwinia carotovora subsp. atroseptica): menH, 2-succinyl-6-hydroxy-2,4-cyclohexadiene-1-carboxylate synthase (Q6D7W3; by sequence model)
- Photorhabdus laumondii subsp. laumondii (strain DSM 15139 / CIP 105565 / TT01) (Photorhabdus luminescens subsp. laumondii): menH, 2-succinyl-6-hydroxy-2,4-cyclohexadiene-1-carboxylate synthase (Q7N2K4; by sequence model)
- Salmonella agona (strain SL483): menH, 2-succinyl-6-hydroxy-2,4-cyclohexadiene-1-carboxylate synthase (B5EZI7; by sequence model)
- Salmonella arizonae (strain ATCC BAA-731 / CDC346-86 / RSK2980): menH, 2-succinyl-6-hydroxy-2,4-cyclohexadiene-1-carboxylate synthase (A9MJB7; by sequence model)
- Salmonella choleraesuis (strain SC-B67): menH, 2-succinyl-6-hydroxy-2,4-cyclohexadiene-1-carboxylate synthase (Q57M48; by sequence model)
- Salmonella dublin (strain CT_02021853): menH, 2-succinyl-6-hydroxy-2,4-cyclohexadiene-1-carboxylate synthase (B5FPE7; by sequence model)
- Salmonella enteritidis PT4 (strain P125109): menH, 2-succinyl-6-hydroxy-2,4-cyclohexadiene-1-carboxylate synthase (B5R2Y9; by sequence model)
- Salmonella gallinarum (strain 287/91 / NCTC 13346): menH, 2-succinyl-6-hydroxy-2,4-cyclohexadiene-1-carboxylate synthase (B5RCD3; by sequence model)
- Salmonella heidelberg (strain SL476): menH, 2-succinyl-6-hydroxy-2,4-cyclohexadiene-1-carboxylate synthase (B4TBH5; by sequence model)
- Salmonella newport (strain SL254): menH, 2-succinyl-6-hydroxy-2,4-cyclohexadiene-1-carboxylate synthase (B4SYY0; by sequence model)
- Salmonella paratyphi A (strain AKU_12601): menH, 2-succinyl-6-hydroxy-2,4-cyclohexadiene-1-carboxylate synthase (B5BCN7; by sequence model)
- Salmonella paratyphi A (strain ATCC 9150 / SARB42): menH, 2-succinyl-6-hydroxy-2,4-cyclohexadiene-1-carboxylate synthase (Q5PN75; by sequence model)
- Salmonella paratyphi B (strain ATCC BAA-1250 / SPB7): menH, 2-succinyl-6-hydroxy-2,4-cyclohexadiene-1-carboxylate synthase (A9N5A3; by sequence model)
- Salmonella paratyphi C (strain RKS4594): menH, 2-succinyl-6-hydroxy-2,4-cyclohexadiene-1-carboxylate synthase (C0Q060; by sequence model)
- Salmonella schwarzengrund (strain CVM19633): menH, 2-succinyl-6-hydroxy-2,4-cyclohexadiene-1-carboxylate synthase (B4TPJ1; by sequence model)
- Salmonella typhi: menH, 2-succinyl-6-hydroxy-2,4-cyclohexadiene-1-carboxylate synthase (Q8Z534; by sequence model)
- Salmonella typhimurium (strain LT2 / SGSC1412 / ATCC 700720): menH, 2-succinyl-6-hydroxy-2,4-cyclohexadiene-1-carboxylate synthase (Q8ZNE9; by sequence model)
- Serratia proteamaculans (strain 568): menH, 2-succinyl-6-hydroxy-2,4-cyclohexadiene-1-carboxylate synthase (A8GGZ0; by sequence model)
- Shigella boydii serotype 18 (strain CDC 3083-94 / BS512): menH, 2-succinyl-6-hydroxy-2,4-cyclohexadiene-1-carboxylate synthase (B2TW49; by sequence model)
- Shigella boydii serotype 4 (strain Sb227): menH, 2-succinyl-6-hydroxy-2,4-cyclohexadiene-1-carboxylate synthase (Q31YJ4; by sequence model)
- Shigella dysenteriae serotype 1 (strain Sd197): menH, 2-succinyl-6-hydroxy-2,4-cyclohexadiene-1-carboxylate synthase (Q32DS5; by sequence model)
- Shigella flexneri: menH, 2-succinyl-6-hydroxy-2,4-cyclohexadiene-1-carboxylate synthase (Q83QT4; by sequence model)
- Shigella flexneri serotype 5b (strain 8401): menH, 2-succinyl-6-hydroxy-2,4-cyclohexadiene-1-carboxylate synthase (Q0T2M0; by sequence model)
- Shigella sonnei (strain Ss046): menH, 2-succinyl-6-hydroxy-2,4-cyclohexadiene-1-carboxylate synthase (Q3YZU3; by sequence model)
- Yersinia enterocolitica serotype O:8 / biotype 1B (strain NCTC 13174 / 8081): menH, 2-succinyl-6-hydroxy-2,4-cyclohexadiene-1-carboxylate synthase (A1JKU0; by sequence model)
- Yersinia pestis: menH, 2-succinyl-6-hydroxy-2,4-cyclohexadiene-1-carboxylate synthase (Q7CJ75; by sequence model)
- Yersinia pestis (strain Pestoides F): menH, 2-succinyl-6-hydroxy-2,4-cyclohexadiene-1-carboxylate synthase (A4TM07; by sequence model)
- Yersinia pestis bv. Antiqua (strain Angola): menH, 2-succinyl-6-hydroxy-2,4-cyclohexadiene-1-carboxylate synthase (A9R6I9; by sequence model)
- Yersinia pestis bv. Antiqua (strain Antiqua): menH, 2-succinyl-6-hydroxy-2,4-cyclohexadiene-1-carboxylate synthase (Q1C6D8; by sequence model)
- Yersinia pestis bv. Antiqua (strain Nepal516): menH, 2-succinyl-6-hydroxy-2,4-cyclohexadiene-1-carboxylate synthase (Q1CHT0; by sequence model)
- Yersinia pseudotuberculosis serotype I (strain IP32953): menH, 2-succinyl-6-hydroxy-2,4-cyclohexadiene-1-carboxylate synthase (Q669C8; by sequence model)
- Yersinia pseudotuberculosis serotype IB (strain PB1/+): menH, 2-succinyl-6-hydroxy-2,4-cyclohexadiene-1-carboxylate synthase (B2K7Z2; by sequence model)
- Yersinia pseudotuberculosis serotype O:1b (strain IP 31758): menH, 2-succinyl-6-hydroxy-2,4-cyclohexadiene-1-carboxylate synthase (A7FGT3; by sequence model)
- Yersinia pseudotuberculosis serotype O:3 (strain YPIII): menH, 2-succinyl-6-hydroxy-2,4-cyclohexadiene-1-carboxylate synthase (B1JH89; by sequence model)

Literature: PMID:18284213
